MNXR190200: CDP-diacylglycerol synthetase (n-C16:0)

Reaction: CTP (MNXM1103718) + H(+) (MNXM1) + 1,2-dihexadecanoyl-sn-glycero-3-phosphate (MNXM731668) = diphosphate (MNXM11) + 1,2-dihexadecanoyl-sn-glycero-3-CDP (MNXM1363966)
Mass and charge balanced.
Compounds:
- CTP (MNXM1103718; chebi:37563), C9H12N3O14P3, charge -4, SMILES NC1=NC(=O)N([C@@H]2O[C@H](COP(=O)([O-])OP(=O)([O-])OP(=O)([O-])[O-])[C@@H](O)[C@H]2O)C=C1
- H(+) (MNXM1; mnx:PROTON), H, charge 1, SMILES [H+]
- 1,2-dihexadecanoyl-sn-glycero-3-phosphate (MNXM731668; chebi:72859), C35H67O8P, charge -2, SMILES CCCCCCCCCCCCCCCC(=O)OC[C@H](COP(=O)([O-])[O-])OC(=O)CCCCCCCCCCCCCCC
- diphosphate (MNXM11; chebi:33019), HO7P2, charge -3, SMILES [H]OP(=O)([O-])OP(=O)([O-])[O-]
- 1,2-dihexadecanoyl-sn-glycero-3-CDP (MNXM1363966; chebi:77190), C44H79N3O15P2, charge -2, SMILES CCCCCCCCCCCCCCCC(=O)OC[C@H](COP(=O)([O-])OP(=O)([O-])OC[C@H]1O[C@@H](N2C=CC(N)=NC2=O)[C@H](O)[C@@H]1O)OC(=O)CCCCCCCCCCCCCCC
EC numbers: 2.7.7.41 (phosphatidate cytidylyltransferase)

The same reaction in each source database:
- BiGG DASYN160 (CDP-diacylglycerol synthetase (n-C16:0)): CDP-1,2-dihexadecanoylglycerol + Diphosphate = CTP C9H12N3O14P3 + H+ + 1,2-dihexadecanoyl-sn-glycerol 3-phosphate
- ModelSEED rxn19272 (cytidine diphosphoglyceride pyrophosphorylase; CDP diglyceride pyrophosphorylase; CDP-DG; CDP-diacylglyceride synthetase; CDP-diacylglycerol synthase; CDPDIGLYSYN-RXN.d.metaexp.CPD-12815_CPD0-1422; CTP-diacylglycerol synthetase; CTP:1,2-diacylglycerophosphate-cytidyl transferase; CTP:phosphatidate cytidylyltransferase; DAG synthetase; phosphatidate cytidyltransferase; phosphatidate cytidylyltransferase; phosphatidic acid cytidylyltransferase): CTP + dipalmitoyl phosphatidate = PPi + CDP-1,2-dipalmitoylglycerol
- ModelSEED rxn36660 (cytidine diphosphoglyceride pyrophosphorylase; CDP diglyceride pyrophosphorylase; CDP-DG; CDP-diacylglyceride synthetase; CDP-diacylglycerol synthase; CDPDIGLYSYN-RXN.c.metaexp.CPD-12815_CPD0-1422; CTP-diacylglycerol synthetase; CTP:1,2-diacylglycerophosphate-cytidyl transferase; CTP:phosphatidate cytidylyltransferase; DAG synthetase; phosphatidate cytidyltransferase; phosphatidate cytidylyltransferase; phosphatidic acid cytidylyltransferase): CTP + dipalmitoyl phosphatidate = PPi + CDP-1,2-dipalmitoylglycerol
- ModelSEED rxn36663 (cytidine diphosphoglyceride pyrophosphorylase; CDP diglyceride pyrophosphorylase; CDP-DG; CDP-diacylglyceride synthetase; CDP-diacylglycerol synthase; CDPDIGLYSYN-RXN.e.metaexp.CPD-12815_CPD0-1422; CTP-diacylglycerol synthetase; CTP:1,2-diacylglycerophosphate-cytidyl transferase; CTP:phosphatidate cytidylyltransferase; DAG synthetase; phosphatidate cytidyltransferase; phosphatidate cytidylyltransferase; phosphatidic acid cytidylyltransferase): CTP + dipalmitoyl phosphatidate = PPi + CDP-1,2-dipalmitoylglycerol
- ModelSEED rxn36665 (cytidine diphosphoglyceride pyrophosphorylase; CDP diglyceride pyrophosphorylase; CDP-DG; CDP-diacylglyceride synthetase; CDP-diacylglycerol synthase; CDPDIGLYSYN-RXN.m.metaexp.CPD-12815_CPD0-1422; CTP-diacylglycerol synthetase; CTP:1,2-diacylglycerophosphate-cytidyl transferase; CTP:phosphatidate cytidylyltransferase; DAG synthetase; phosphatidate cytidyltransferase; phosphatidate cytidylyltransferase; phosphatidic acid cytidylyltransferase): CTP + dipalmitoyl phosphatidate = PPi + CDP-1,2-dipalmitoylglycerol
- ModelSEED rxn36667 (cytidine diphosphoglyceride pyrophosphorylase; CDP diglyceride pyrophosphorylase; CDP-DG; CDP-diacylglyceride synthetase; CDP-diacylglycerol synthase; CDPDIGLYSYN-RXN.p.metaexp.CPD-12815_CPD0-1422; CTP-diacylglycerol synthetase; CTP:1,2-diacylglycerophosphate-cytidyl transferase; CTP:phosphatidate cytidylyltransferase; DAG synthetase; phosphatidate cytidyltransferase; phosphatidate cytidylyltransferase; phosphatidic acid cytidylyltransferase): CTP + dipalmitoyl phosphatidate = PPi + CDP-1,2-dipalmitoylglycerol
- VMH DASYN160: h + 1,2-dihexadecanoyl-sn-glycerol 3-phosphate + CTP => Diphosphate + CDP-1,2-dihexadecanoylglycerol
